Organism: Saccharomyces cerevisiae S288C
EC: 2.-.-.-
Location: Endoplasmic reticulum membrane; Multi-pass membrane protein (Potential)
General function: Involved in mannose-ethanolamine phosphotransferase act
Specific function: Involved in glycosylphosphatidylinositol-anchor biosynthesis. Transfers ethanolamine phosphate to the GPI third mannose which links the GPI-anchor to the C-terminus of the proteins by an amide bond. Involved in cell wall biosynthesis

Reactions:
PE(14:0/16:1(9Z)) + 6-O-{alpha-D-mannosyl-(1->2)-alpha-D-mannosyl-(1->6)-2-O-[(2-aminoethyl)phosphoryl]-alpha-D-mannosyl-(1->4)-alpha-D-glucosaminyl}-O-acyl-1-phosphatidyl-1D-myo-inositol <=> DG(16:0/16:0/0:0) + 6-[6-(2-aminoethylphosphoryl)-alpha-mannosyl-(1->6)-2-(2-aminoethylphosphoryl)-alpha-mannosyl-(1->6)-alpha-2-(2-aminoethylphosphoryl)mannosyl-(1->4)-alpha-glucosaminyl]-O-acyl-1-phosphatidyl-1D-myo-inositol [endoplasmic reticulum membrane, endoplasmic reticulum] (PMID 14562095, 14562106, 9169871, 10823837, 12441642, 10487931, 10793139)

Protein: GPI ethanolamine phosphate transferase 3 (GPI13, YLL031C, UniProt Q07830)